cytosolic non-specific dipeptidase (CNDP2, UniProt Q96KP4)

Organism: Homo sapiens
Cofactors: 4 Manganese
EC: 3.4.13.18
Copies in the complex: 2

Reactions catalysed
Anserine + Water => β-Alanine + 1-Methylhistidine

Function
Hydrolyzes a variety of dipeptides including L-carnosine but has a strong preference for Cys-Gly (PubMed:19346245). Acts as a functional tumor suppressor in gastric cancer via activation of the mitogen-activated protein kinase (MAPK) pathway. An elevated level of CNDP2 activates the p38 and JNK MAPK pathways to induce cell apoptosis, and a lower level of CNDP2 activates the ERK MAPK pathway to promote cell proliferation (PubMed:24395568). Isoform 2 may play a role as tumor suppressor in hepatocellular carcinoma (HCC) cells (PubMed:17121880). Catalyzes the production of N-lactoyl-amino acids from lactate and amino acids by reverse proteolysis (PubMed:25964343).